YJR112W-A (SGD:S000028513)
Organism: Saccharomyces cerevisiae S288C
Type: Gene Ontology causal activity model

Annotated activities:
- LLP1 has pyrophosphatase activity; occurs in Golgi apparatus; part of oligosaccharide metabolic process [direct assay: PMID 41020759]
Other statements:
- LLP1 (located in endoplasmic reticulum) [high throughput direct assay: PMID 26928762]